MNXR175724: RIBONUCLEOSIDE-DIP-REDUCTII-RXN.c

Reaction: CDP + Oxidized-NrdH-Proteins = dCDP + Reduced-NrdH-Proteins + H2O
Not balanced or not checked.
Compounds:
- CDP (MNXM1102191; chebi:58069), C9H12N3O11P2, charge -3, SMILES NC1=NC(=O)N([C@@H]2O[C@H](COP(=O)([O-])OP(=O)([O-])[O-])[C@@H](O)[C@H]2O)C=C1
- Oxidized-NrdH-Proteins (MNXM733041; seedM:cpd27745), C10H14N5O4S2*4, charge 1, SMILES [*]NC(=O)C1CSSCC([NH2+][*])C(=O)NC([*])C(=O)NC([*])C(=O)N1
- dCDP (MNXM411; chebi:58593), C9H12N3O10P2, charge -3, SMILES NC1=NC(=O)N([C@H]2C[C@H](O)[C@@H](COP(=O)([O-])OP(=O)([O-])[O-])O2)C=C1
- Reduced-NrdH-Proteins (MNXM738117; seedM:cpd28071), C10H14N5O4S2*4, charge -1, SMILES [*]NC(=O)C(C[S-])NC(=O)C([*])NC(=O)C([*])NC(=O)C(C[S-])[NH2+][*]
- H2O (WATER; mnx:WATER), H2O, charge 0, SMILES [H]O[H]
EC numbers: 1.17.4.-

The same reaction in each source database:
- ModelSEED rxn20782 (RIBONUCLEOSIDE-DIP-REDUCTII-RXN.c): H2O + dCDP + Reduced-NrdH-Proteins = 4 H+ + CDP + Oxidized-NrdH-Proteins
- ModelSEED rxn33603 (RIBONUCLEOSIDE-DIP-REDUCTII-RXN; rxn1048_m): 4 H+ + CDP + Oxidized-NrdH-Proteins = H2O + dCDP + Reduced-NrdH-Proteins
- ModelSEED rxn33605 (RIBONUCLEOSIDE-DIP-REDUCTII-RXN; rxn1048_p): 4 H+ + CDP + Oxidized-NrdH-Proteins = H2O + dCDP + Reduced-NrdH-Proteins
- ModelSEED rxn33667 (RIBONUCLEOSIDE-DIP-REDUCTII-RXN; rxn1048_v): 4 H+ + CDP + Oxidized-NrdH-Proteins = H2O + dCDP + Reduced-NrdH-Proteins
